Ferroptosis and immune cells in ARDS
Ferroptosis: a key driver and therapeutic target in the pathogenesis of acute respiratory distress syndrome. Mingjun Yao, et al. Front Immunol. 2025;16(NA). PMC12321553, F5

Ferroptosis and immune cells in ARDS. The interaction between immune cells and ferroptosis during acute inflammation and sepsis-induced ARDS is depicted. Numerous immune cells and cytokines control ferroptosis, which is typified by iron-dependent lipid peroxidation. By producing cytokines like IL-6 and TNF-α, macrophages (M1 and M2) are essential in controlling ferroptosis. By downregulating the cystine-glutamate antiporter (SLC7A11) and upregulating the generation of ROS and ACSL4, IFN-γ, which is generated by CD8+ T cells, can cause ferroptosis in macrophages. By producing ROS and DAMPs, neutrophils also aid in ferroptosis. The image emphasizes the role of metabolic pathways (like GSH and ROS) and the consequences of using inhibitors to target these pathways (such ferroptosis inhibitors and SLC7A11 targeting). Furthermore, the function of epithelial cells in triggering ferroptosis via receptor blockage and PD-L1 expression is illustrated

Candidate Homo sapiens genes, from OCR of the figure and alias matching: STAT1, SLC7A11, ACSL4, ROS1, TNF
